Organism: Serratia proteamaculans (strain 568)

Sub-pathway: N-acetyl-alpha-D-glucosamine 1-phosphate from alpha-D-glucosamine 6-phosphate (route II)
Step 2 of 2: Bifunctional protein GlmU, gene glmU (Spro_0010), UniProt A8G7N0, EC 2.7.7.23, 2.3.1.157
  alpha-D-glucosamine 1-phosphate + acetyl-CoA = N-acetyl-alpha-D-glucosamine 1-phosphate + CoA + H(+) [RHEA:13725]
  N-acetyl-alpha-D-glucosamine 1-phosphate + UTP + H(+) = UDP-N-acetyl-alpha-D-glucosamine + diphosphate [RHEA:13509]
  Cofactors: Mg(2+)
  Location: Cytoplasm
  Function: Catalyzes the last two sequential reactions in the de novo biosynthetic pathway for UDP-N-acetylglucosamine (UDP-GlcNAc). The C-terminal domain catalyzes the transfer of acetyl group from acetyl coenzyme A to glucosamine-1-phosphate (GlcN-1-P) to produce N-acetylglucosamine-1-phosphate (GlcNAc-1-P), which is converted into UDP-GlcNAc by the transfer of uridine 5-monophosphate (from uridine 5-triphosphate), a reaction catalyzed by the N-terminal domain.
  Evidence for the pathway: by sequence model

Sub-pathway: UDP-N-acetyl-alpha-D-glucosamine from N-acetyl-alpha-D-glucosamine 1-phosphate
Step 1 of 1: Bifunctional protein GlmU, gene glmU (Spro_0010), UniProt A8G7N0, EC 2.7.7.23, 2.3.1.157
  alpha-D-glucosamine 1-phosphate + acetyl-CoA = N-acetyl-alpha-D-glucosamine 1-phosphate + CoA + H(+) [RHEA:13725]
  N-acetyl-alpha-D-glucosamine 1-phosphate + UTP + H(+) = UDP-N-acetyl-alpha-D-glucosamine + diphosphate [RHEA:13509]
  Cofactors: Mg(2+)
  Location: Cytoplasm
  Function: Catalyzes the last two sequential reactions in the de novo biosynthetic pathway for UDP-N-acetylglucosamine (UDP-GlcNAc). The C-terminal domain catalyzes the transfer of acetyl group from acetyl coenzyme A to glucosamine-1-phosphate (GlcN-1-P) to produce N-acetylglucosamine-1-phosphate (GlcNAc-1-P), which is converted into UDP-GlcNAc by the transfer of uridine 5-monophosphate (from uridine 5-triphosphate), a reaction catalyzed by the N-terminal domain.
  Evidence for the pathway: by sequence model

Pathway: UDP-N-acetyl-alpha-D-glucosamine biosynthesis (nucleotide-sugar biosynthesis) in Serratia proteamaculans (strain 568).
